CVP2, Type I inositol-1,4,5-trisphosphate 5-phosphatase CVP2 (Arabidopsis thaliana)

Lipid-related gene in the LIPID MAPS Proteome Database (LMP011418). Gene ID 837048. UniProt Q9LR47.

Synonyms: COTYLEDON VASCULAR PATTERN 2; CVP2; T25N20.12; T25N20_12
EC Number: 3.1.3.56
Summary: Encodes an inositol polyphosphate 5' phosphatase (5PTase) that is required for the proper recruitment of cells into developing vascular tissue in leaves and cotyledons. It is most similar to Type I 5PTases that are known to cleave a phosphate from IP3 or IP4. cvp2 mutants have elevated levels of IP3 and are hypersensitive to ABA in seed germination assays.
Catalytic Activity: 1D-myo-inositol 1,3,4,5-tetrakisphosphate + H(2)O = 1D-myo-inositol 1,3,4-trisphosphate + phosphate.
Catalytic Activity: D-myo-inositol 1,4,5-trisphosphate + H(2)O = myo-inositol 1,4-bisphosphate + phosphate.
Function: Required for the patterning of procambium and during the differentiation of vascular tissues. Acts before the acquisition of preprocambial identity. Seems to be also involved in the abscisic acid (ABA) signaling pathway. {ECO:0000269 PubMed:10559439, ECO:0000269 PubMed:15100402}.
Similarity: Belongs to the inositol 1,4,5-trisphosphate 5- phosphatase type I family. {ECO:0000305}.
Tissue Specificity: Broadly expressed in emerging organs. Mostly localized in procambium of growing organs. Restricted to vascular differentiating cells of young organs. {ECO:0000269 PubMed:15100402}.
Reactome pathways: Rho GTPase cycle; Signaling by Rho GTPases; Synthesis of IP2, IP, and Ins in the cytosol; Synthesis of IP3 and IP4 in the cytosol
GO function: inositol-1,3,4,5-tetrakisphosphate 5-phosphatase activity (IEA); inositol-1,4,5-trisphosphate 5-phosphatase activity (IEA); inositol-polyphosphate 5-phosphatase activity (IEA); inositol trisphosphate phosphatase activity (IMP)
GO process: abscisic acid-activated signaling pathway (IEA); cell differentiation (IEA); cotyledon vascular tissue pattern formation (IMP); inositol phosphate dephosphorylation (IMP); inositol phosphate-mediated signaling (IC); inositol trisphosphate metabolic process (IMP); leaf vascular tissue pattern formation (IMP); phosphatidylinositol dephosphorylation (IEA); procambium histogenesis (IMP); response to abscisic acid (IMP); xylem and phloem pattern formation (IMP)
Domains: Endonuclease/exonuclease/phosphatase; Inositol polyphosphate-related phosphatase